Organism: Mannheimia succiniciproducens (strain KCTC 0769BP / MBEL55E)

Sub-pathway: NAD(+) from deamido-NAD(+) (ammonia route)
Step 1 of 1: NH(3)-dependent NAD(+) synthetase, gene nadE (MS1888), UniProt Q65RB5, EC 6.3.1.5
  deamido-NAD(+) + NH4(+) + ATP = AMP + diphosphate + NAD(+) + H(+) [RHEA:21188]
  Function: Catalyzes the ATP-dependent amidation of deamido-NAD to form NAD. Uses ammonia as a nitrogen source.
  Evidence for the pathway: by sequence model

Pathway: NAD(+) biosynthesis (cofactor biosynthesis) in Mannheimia succiniciproducens (strain KCTC 0769BP / MBEL55E).
